# Primary Progressive Nonfluent Aphasia
Organism: Homo sapiens
Source: DisGeNet, disease

Members (8):
C9orf72, CHMP2B, GRN, MAPT, PSEN1, TMEM106B, TREM2, VCP